Type: protein family
Organism: Homo sapiens

Targets:
- [this protein family] up-regulates the activity of PPARG by binding. PMID 11237216
- [this protein family] up-regulates the activity of RAR (protein family) by binding. PMID 1310351

Regulator: RXR
Identifier: SIGNOR-PF44
Members: RXRA, RXRB, RXRG